ferripyoverdine receptor (fpvA, PA2398)

Organism: Pseudomonas aeruginosa PAO1
Location: Outer Membrane
General function: transport, siderophore transport, pyoverdine biosynthetic process
Specific function: siderophore transmembrane transporter activity, receptor activity, transporter activity, iron ion binding, signaling receptor activity, signaling receptor activity, signaling receptor activity, signaling receptor activity

Gene Ontology:
Component: outer membrane
Function: siderophore transmembrane transporter activity; receptor activity; transporter activity; iron ion binding; signaling receptor activity; signaling receptor activity; signaling receptor activity; signaling receptor activity
Process: transport; siderophore transport; pyoverdine biosynthetic process